Source: MetaCyc pathway diagram

Processes:
1. H2O + pyridoxamine 5'-phosphate => pyridoxamine + phosphate
2. pyridoxamine + ATP => H+ + pyridoxamine 5'-phosphate + ADP
   catalysed by: PdxK; pyridoxal kinase; pyridoxal kinase / pyridoxamine kinase / pyridoxine kinase
3. pyridoxamine 5'-phosphate + O2 + H2O => hydrogen peroxide + PLP + ammonium
   catalysed by: PdxH (needs or is activated by FMN) (inhibited by 4-deoxypyridoxine 5'-phosphate, PLP); pyridoxamine 5'-phosphate oxidase/pyridoxine 5'-phosphate oxidase; pyridoxine/pyridoxamine 5'-phosphate oxidase; pyridoxine-5'-phosphate oxidase; pyridoxine/pyridoxamine 5'-phosphate oxidase (inhibited by Cd2+, Zn2+, Hg2+)
4. H2O + pyridoxine 5'-phosphate => phosphate + pyridoxine
   catalysed by: PhoA
5. ATP + pyridoxine => H+ + pyridoxine 5'-phosphate + ADP
   catalysed by: pyridoxal kinase / pyridoxamine kinase / pyridoxine kinase; pyridoxal kinase; PdxK
6. O2 + pyridoxine 5'-phosphate => PLP + hydrogen peroxide
   catalysed by: pyridoxine-5'-phosphate oxidase; PdxH (needs or is activated by FMN) (inhibited by PLP, pyridoxine 5'-phosphate, 4-deoxypyridoxine 5'-phosphate); pyridoxine 5'-phosphate oxidase; pyridoxine/pyridoxamine 5'-phosphate oxidase; pyridoxamine 5'-phosphate oxidase/pyridoxine 5'-phosphate oxidase; pyridoxine/pyridoxamine 5'-phosphate oxidase (inhibited by Cd2+, Zn2+, Hg2+)
7. pyridoxal + ATP => H+ + PLP + ADP
   catalysed by: pyridoxal kinase; PdxK (needs or is activated by K+, Mg2+) (inhibited by 5-deoxypyridoxal, PLP, AMP, pyridoxal); pyridoxal kinase (needs or is activated by Zn2+); PdxY; pyridoxal kinase / pyridoxamine kinase / pyridoxine kinase
8. PLP + H2O => phosphate + pyridoxal
   catalysed by: YbhA; Cof; YigL; pyridoxal phosphate phosphatase; PhoA
9. pyridoxal + H+ + NADPH => pyridoxine + NADP+
   catalysed by: YPR127W; pyridoxal reductase

The pathway described above is: pyridoxal 5'-phosphate salvage II (plants)

Identifier: PWY-7204
